dihydrexidine
organism not stated, Comparative Toxicogenomics Database, MeSH C061532

Interactions in context:
- dihydrexidine binds to and results in increased activity of DRD1 protein (PMID 21714510)
